Reaction catalysed:
- beta-amyrin + reduced [NADPH--hemoprotein reductase] + O2 = 24-hydroxy-beta-amyrin + oxidized [NADPH--hemoprotein reductase] + H2O + H(+)
- sophoradiol + reduced [NADPH--hemoprotein reductase] + O2 = soyasapogenol B + oxidized [NADPH--hemoprotein reductase] + H2O + H(+)
Rhea reactions: beta-amyrin + reduced [NADPH--hemoprotein reductase] + O2 = 24-hydroxy-beta-amyrin + oxidized [NADPH--hemoprotein reductase] + H2O + H(+) (RHEA:30991); sophoradiol + reduced [NADPH--hemoprotein reductase] + O2 = soyasapogenol B + oxidized [NADPH--hemoprotein reductase] + H2O + H(+) (RHEA:30995)
Cofactors recorded on its proteins: heme (1)

Swiss-Prot proteins (1 in 1 organisms):
- Glycine max (Soybean) (Glycine hispida): CYP93E1 (Q9XHC6)

This is EC 1.14.14.134, beta-amyrin 24-hydroxylase.
Other names: CYP93E1; sophoradiol 24-hydroxylase
Class: Oxidoreductases (EC 1.-.-.-) > Acting on paired donors, with incorporation or reduction of molecular oxygen. The oxygen incorporated need not be derived from O2 (EC 1.14.-.-) > With reduced flavin or flavoprotein as one donor, and incorporation of one atom of oxygen (EC 1.14.14.-)
Comments:
- A cytochrome P450 (heme-thiolate) protein found in plants and participates in the biosynthesis of soybean saponins.
- Formerly EC 1.14.99.43.
